Compound: (R)-Mevalonate 3,5-bisphosphate
KEGG compound C20848
Also called: (R)-3,5-Diphosphomevalonate; (R)-3,5-Bisphosphomevalonate

[Properties]
- Formula: C6H14O10P2
- Exact mass: 308.0062
- Mol weight: 308.12

[Reactions]
- (R)-Mevalonate 3-phosphate + ATP <=> (R)-Mevalonate 3,5-bisphosphate + ADP (R10780, EC 2.7.1.186)
- (R)-Mevalonate 3,5-bisphosphate <=> Isopentenyl phosphate + CO2 + Orthophosphate (R10781, EC 4.1.1.110)

[Pathways]
- Terpenoid backbone biosynthesis (map00900)
- Metabolic pathways (map01100)
- Biosynthesis of secondary metabolites (map01110)

[Modules]
- C5 isoprenoid biosynthesis, mevalonate pathway, archaea (M00849)

[Cross-references]
- PubChem: 254741314
